nucleoside phosphotransferase
EC 2.7.1.77
Class: Transferases > Transferring phosphorus-containing groups > Phosphotransferases with an alcohol group as acceptor
Systematic name: nucleotide:nucleoside 5'-phosphotransferase
Also called: nonspecific nucleoside phosphotransferase; nucleotide:3'-deoxynucleoside 5'-phosphotransferase

[Reaction]
- a nucleotide + a 2'-deoxyribonucleoside = a nucleoside + a 2'-deoxyribonucleoside 5'-phosphate

[Reactions in KEGG]
- Nucleoside 5'-phosphate + Deoxynucleoside <=> Nucleoside + Deoxynucleoside 5'-phosphate (R02934)
- Nucleoside + Deoxynucleoside 5'-phosphate <=> Deoxynucleoside + Nucleoside 3'-phosphate (R05304)
- Nucleotide + Deoxynucleoside <=> Nucleoside + Deoxynucleoside 5'-phosphate (R07341)

[Substrates]
- nucleotide; 2'-deoxyribonucleoside

[Products]
- nucleoside; 2'-deoxyribonucleoside 5'-phosphate

[Comment]
- Phenyl phosphate and nucleoside 3'-phosphates can act as donors, although not so well as nucleoside 5'-phosphates. Nucleosides as well as 2'-deoxyribonucleosides can act as acceptors.

[History]
- EC 2.7.1.77 created 1972

[References]
- Brunngraber EF and Chargaff E. Purification and properties of a nucleoside phosphotransferase from carrot. J Biol Chem 242:4834-40 (1967) PMID:6061424
- Prasher DC et al. Nucleoside phosphotransferase from barley. Characterization and evidence for ping pong kinetics involving phosphoryl enzyme. J Biol Chem 257:4931-9 (1982) PMID:6279651
